# Rv0047c regulon

Organism: Mycobacterium tuberculosis H37Rv
Source: Abasy Atlas

Activated targets (3):
- nrp, peptide synthetase Nrp: weak evidence
- Rv0047c, hypothetical protein: weak evidence
- yrbE3A, integral membrane protein: weak evidence

Repressed targets (3):
- rpmD, 50S ribosomal protein L30: weak evidence
- ino1, inositol-3-phosphate synthase: weak evidence
- Rv3655c, hypothetical protein: weak evidence

Targets with no stated sign (267):
- Rv3747, hypothetical protein: weak evidence
- Rv1204c, hypothetical protein: weak evidence
- desA1, acyl-ACP desaturase DesA: weak evidence
- Rv2323c, hypothetical protein: weak evidence
- moeZ, adenylyltransferase/sulfurtransferase: weak evidence
- Rv2598, hypothetical protein: weak evidence
- Rv0610c, hypothetical protein: weak evidence
- Rv2809, hypothetical protein: weak evidence
- Rv2409c, hypothetical protein: weak evidence
- coaBC, bifunctional phosphopantothenoylcysteine decarboxylase/phosphopantothenate--cysteine ligase: weak evidence
- rseA, anti-sigma E factor RseA: weak evidence
- Rv2777c, hypothetical protein: weak evidence
- ctaF, cytochrome c oxidase polypeptide 4: weak evidence
- Rv0470A, hypothetical protein: weak evidence
- Rv3007c, oxidoreductase: weak evidence
- Rv3770c, leucine-rich protein: weak evidence
- Rv2563, glutamine ABC transporter permease: weak evidence
- Rv2562: weak evidence
- mce3R, transcriptional repressor Mce3R: weak evidence
- Rv2525c, hypothetical protein: weak evidence
- Rv3057c, short chain alcohol dehydrogenase/reductase: weak evidence
- Rv0147, aldehyde dehydrogenase: weak evidence
- Rv1520, sugar transferase: weak evidence
- Rv1507c, hypothetical protein: weak evidence
- Rv2684, arsenic-transport integral membrane protein ArsA: weak evidence
- Rv0148, short-chain type dehydrogenase/reductase: weak evidence
- Rv0268c, hypothetical protein: weak evidence
- kshA, 3-ketosteroid-9-alpha-hydroxylase oxygenase subunit: weak evidence
- PE_PGRS14, PE-PGRS family protein PE_PGRS14: weak evidence
- Rv1339, hypothetical protein: weak evidence
- ppe36, PPE family protein PPE36: weak evidence
- sthA, pyridine nucleotide transhydrogenase: weak evidence
- vapB49, antitoxin VapB45: weak evidence
- Rv0464c, hypothetical protein: weak evidence
- Rv0611c, hypothetical protein: weak evidence
- PE_PGRS54, PE-PGRS family protein PE_PGRS54: weak evidence
- Rv0248c, succinate dehydrogenase flavoprotein subunit: weak evidence
- Rv3249c, TetR family transcriptional regulator: weak evidence
- Rv1509, hypothetical protein: weak evidence
- Rv2952, phthiotriol/phenolphthiotriol dimycocerosates methyltransferase: weak evidence
- Rv2729c, integral membrane protein: weak evidence
- cyp139, cytochrome P450 Cyp139: weak evidence
- Rv1532c, hypothetical protein: weak evidence
- hemL, glutamate-1-semialdehyde 2,1-aminomutase: weak evidence
- Rv3660c, hypothetical protein: weak evidence
- Rv2712c, hypothetical protein: weak evidence
- Rv0947c, pseudo: weak evidence
- Rv3916c, hypothetical protein: weak evidence
- Rv1883c, hypothetical protein: weak evidence
- Rv3238c, integral membrane protein: weak evidence
- chp2, hypothetical protein: weak evidence
- PPE60, PE family protein PPE60: weak evidence
- Rv1533, monooxygenase: weak evidence
- Rv3198A, glutaredoxin protein: weak evidence
- Rv2100, hypothetical protein: weak evidence
- glmM, phosphoglucosamine mutase: weak evidence
- Rv3528c, hypothetical protein: weak evidence
- Rv3668c, protease: weak evidence
- Rv0059, hypothetical protein: weak evidence
- Rv1176c, hypothetical protein: weak evidence
- Rv1836c, hypothetical protein: weak evidence
- Rv2452c, hypothetical protein: weak evidence
- Rv2730, hypothetical protein: weak evidence
- Rv0523c, hypothetical protein: weak evidence
- Rv3706c, proline-rich protein: weak evidence
- Rv0572c, hypothetical protein: weak evidence
- Rv3534c, 4-hydroxy-2-oxovalerate aldolase: weak evidence
- lppL, lipoprotein LppL: weak evidence
- Rv0057, hypothetical protein: weak evidence
- PE1, PE family protein PE1: weak evidence
- dhmA2, haloalkane dehalogenase: weak evidence
- Rv2958c, PGL/p-HBAD biosynthesis glycosyltransferase: weak evidence
- Rv0686, membrane protein: weak evidence
- Rv3766, hypothetical protein: weak evidence
- Rv0801, hypothetical protein: weak evidence
- Rv3064c, integral membrane protein: weak evidence
- Rv3832c, hypothetical protein: weak evidence
- mazE1, antitoxin MazE1: weak evidence
- Rv1636, iron-regulated universal stress protein: weak evidence
- Rv1989c, hypothetical protein: weak evidence
- Rv3142c, hypothetical protein: weak evidence
- Rv1314c, cob(I)yrinic acid a,c-diamide adenosyltransferase: weak evidence
- nrdH, glutaredoxin electron transport protein NrdH: weak evidence
- Rv3510c, hypothetical protein: weak evidence
- espB, ESX-1 secretion-associated protein EspB: weak evidence
- Rv2722, hypothetical protein: weak evidence
- sigM, ECF RNA polymerase sigma factor SigM: weak evidence
- vapC13, ribonuclease VapC13: weak evidence
- pks3, polyketide beta-ketoacyl synthase: weak evidence
- ptrBa: weak evidence
- mmpS2, membrane protein MmpS2: weak evidence
- mce1B, Mce family protein Mce1B: weak evidence
- mce1A, Mce family protein Mce1A: weak evidence
- glnA3, glutamine synthetase GlnA: weak evidence
- folK, 2-amino-4-hydroxy-6- hydroxymethyldihydropteridinepyrophosphokinase: weak evidence
- cysM, O-phosphoserine sulfhydrylase: weak evidence
- Rv2347c, ESAT-6 like protein EsxP: weak evidence
- cyp135A1, cytochrome P450 Cyp135A1: weak evidence
- choD, cholesterol oxidase: weak evidence
- Rv3833, AraC family transcriptional regulator: weak evidence
- Rv2723, integral membrane protein: weak evidence
- Rv3237c, hypothetical protein: weak evidence
- hbhA, heparin binding hemagglutinin HbhA: weak evidence
- Rv1861, transmembrane protein: weak evidence
- Rv2971, oxidoreductase: weak evidence
- vapB47, antitoxin VapB47: weak evidence
- bisC, biotin sulfoxide reductase BisC: weak evidence
- tuf, elongation factor Tu: weak evidence
- Rv3435c, transmembrane protein: weak evidence
- etfA, electron transfer flavoprotein subunit alpha: weak evidence
- Rv1081c, membrane protein: weak evidence
- Rv1842c, hypothetical protein: weak evidence
- Rv2336, hypothetical protein: weak evidence
- Rv1810, hypothetical protein: weak evidence
- vapC20, ribonuclease VapC20: weak evidence
- recF, DNA replication/repair protein RecF: weak evidence
- acn, iron-regulated aconitate hydratase: weak evidence
- mazF1, toxin MazF1: weak evidence
- Rv0264c, hypothetical protein: weak evidence
- Rv2256c, hypothetical protein: weak evidence
- pbpB, penicillin-binding membrane protein PbpB: weak evidence
- Rv3239c, transmembrane transport protein: weak evidence
- argA, L-glutamate alpha-N-acetyltranferase: weak evidence
- pgsA3, CDP-diacylglycerol--glycerol-3-phosphate 3-phosphatidyltransferase: weak evidence
- cycA, D-serine/alanine/glycine transporter protein CycA: weak evidence
- eccD5, ESX-5 type VII secretion system protein EccD: weak evidence
- Rv2963, integral membrane protein: weak evidence
- rpsB, 30S ribosomal protein S2: weak evidence
- vapB6, antitoxin VapB6: weak evidence
- Rv2099c, pseudo: weak evidence
- rpsL, 30S ribosomal protein S12: weak evidence
- Rv0176, Mce associated transmembrane protein: weak evidence
- Rv0177, Mce associated protein: weak evidence
- apt, adenine phosphoribosyltransferase: weak evidence
- Rv3143, response regulator: weak evidence
- fadD25, fatty-acid--CoA ligase FadD25: weak evidence
- vapC11, ribonuclease VapC11: weak evidence
- vapB2, antitoxin VapB2: weak evidence
- Rv3273, transmembrane carbonic anhydrase: weak evidence
- typA, GTP-binding translation elongation factor: weak evidence
- Rv0505c, phosphoserine phosphatase SerB: weak evidence
- Rv3525c, siderophore-binding protein: weak evidence
- Rv0345, hypothetical protein: weak evidence
- fadE5, acyl-CoA dehydrogenase FadE5: weak evidence
- trkA, TRK system potassium uptake protein CeoC: weak evidence
- mutT4, mutator protein MutT: weak evidence
- vapB36, antitoxin VapB36: weak evidence
- vapB32, antitoxin VapB32: weak evidence
- yrbE4B, integral membrane protein: weak evidence
- Rv0770, oxidoreductase: weak evidence
- ppe54, PPE family protein PPE54: weak evidence
- Rv0060, hypothetical protein: weak evidence
- zmp1, zinc metalloprotease: weak evidence
- Rv2456c, MFS-type transporter: weak evidence
- Rv2307A, glycine-rich protein: weak evidence
- ahpC, alkyl hydroperoxide reductase subunit C: weak evidence
- ribF, bifunctional riboflavin kinase /FMN adenylyltransferase: weak evidence
- Rv2242, hypothetical protein: weak evidence
- Rv3922c, membrane protein insertion efficiency factor: weak evidence
- Rv3656c, hypothetical protein: weak evidence
- Rv3811, hypothetical protein: weak evidence
- Rv0245, oxidoreductase: weak evidence
- Rv0161, oxidoreductase: weak evidence
- lpqJ, lipoprotein LpqJ: weak evidence
- Rv2137c, hypothetical protein: weak evidence
- Rv2077c, transmembrane protein: weak evidence
- Rv1277, hypothetical protein: weak evidence
- mca, mycothiol S-conjugate amidase: weak evidence
- Rv1729c, S-adenosylmethionine-dependent methyltransferase: weak evidence
- Rv0961, integral membrane protein: weak evidence
- lpqQ, lipoprotein LpqQ: weak evidence
- uppP, undecaprenyl-diphosphatase: weak evidence
- kgd, multifunctional 2-oxoglutarate dehydrogenase E1 component /2-oxoglutarate dehydrogenase dihydrolipoyllysine-residue succinyltransferase: weak evidence
- Rv2016, hypothetical protein: weak evidence
- lpqZ, lipoprotein LpqZ: weak evidence
- Rv3269, hypothetical protein: weak evidence
- vapC49, ribonuclease VapC45: weak evidence
- Rv3221c, hypothetical protein: weak evidence
- Rv1817, flavoprotein: weak evidence
- mmaA1, mycolic acid methyltransferase MmaA1: weak evidence
- Rv0457c, peptidase: weak evidence
- eis, enhanced intracellular survival protein: weak evidence
- Rv0306, oxidoreductase: weak evidence
- erp, cell surface protein: weak evidence
- Rv1044, hypothetical protein: weak evidence
- rubB, rubredoxin RubB: weak evidence
- vapB24, antitoxin VapB24: weak evidence
- Rv2491, hypothetical protein: weak evidence
- Rv3013, hypothetical protein: weak evidence
- vapB21, antitoxin VapB21: weak evidence
- vapB20, antitoxin VapB20: weak evidence
- PE2, PE family protein PE2: weak evidence
- moaB1, pterin-4-alpha-carbinolamine dehydratase: weak evidence
- PE31, PE family protein PE31: weak evidence
- PE34, PE family protein PE34: weak evidence
- Rv0075, aminotransferase: weak evidence
- lppT, lipoprotein LppT: weak evidence
- Rv0461, transmembrane protein: weak evidence
- Rv0499, hypothetical protein: weak evidence
- Rv2742c, arginine-rich protein: weak evidence
- Rv0492c, GMC-type oxidoreductase: weak evidence
- Rv3828c, resolvase: weak evidence
- Rv2473, alanine/proline-rich membrane protein: weak evidence
- Rv2472, hypothetical protein: weak evidence
- vapC24, ribonuclease VapC24: weak evidence
- PE_PGRS23, PE-PGRS family protein PE_PGRS23: weak evidence
- papA1, acyltransferase PapA: weak evidence
- glfT1, galactofuranosyl transferase GlfT: weak evidence
- pcaA, cyclopropane mycolic acid synthase: weak evidence
- vapC51, hypothetical protein: weak evidence
- fabD, malonyl CoA-acyl carrier protein transacylase: weak evidence
- Rv3740c, diacyglycerol O-acyltransferase: weak evidence
- narI, nitrate reductase subunit gamma: weak evidence
- narH, nitrate reductase subunit beta: weak evidence
- ppe68, PPE family protein PPE68: weak evidence
- narJ, nitrate reductase subunit delta: weak evidence
- ppe66, PPE family protein PPE66: weak evidence
- gatC, glutamyl-tRNA(GLN) amidotransferase subunit C: weak evidence
- Rv1830, HTH-type transcriptional regulator: weak evidence
- PE_PGRS26, PE-PGRS family protein PE_PGRS26: weak evidence
- Rv1834, hydrolase: weak evidence
- Rv0143c, transmembrane protein: weak evidence
- vapB11, antitoxin VapB11: weak evidence
- vapB14, antitoxin VapB14: weak evidence
- Rv2962c, PGL/p-HBAD biosynthesis rhamnosyltransferase: weak evidence
- hpt, hypoxanthine-guanine phosphoribosyltransferase: weak evidence
- rpfC, resuscitation-promoting factor RpfC: weak evidence
- Rv2675c, hypothetical protein: weak evidence
- Rv3762c, hydrolase: weak evidence
- Rv1106c, 3 beta-hydroxysteroid dehydrogenase/delta 5-->4-isomerase: weak evidence
- mgtC, Mg2+ transport P-type ATPase MgtC: weak evidence
- Rv0082, oxidoreductase: weak evidence
- ripB, peptidoglycan endopeptidase RipB: weak evidence
- moaR1, transcriptional regulator MoaR: weak evidence
- Rv2787, alanine-rich protein: weak evidence
- qcrB, ubiquinol-cytochrome C reductase cytochrome subunit B: weak evidence
- tsaE, tRNA threonylcarbamoyladenosine biosynthesis protein: weak evidence
- Rv0204c, transmembrane protein: weak evidence
- gyrA, DNA gyrase subunit A: weak evidence
- eccA3, ESX-3 secretion system protein EccA: weak evidence
- Rv3233c, pseudo: weak evidence
- Rv3611: weak evidence
- Rv1835c, serine esterase: weak evidence
- whiB3, redox-responsive transcriptional regulator WhiB3: weak evidence
- PE_PGRS35, PE-PGRS family protein PE_PGRS35: weak evidence
- Rv1985c, HTH-type transcriptional regulator: weak evidence
- ppe59, PPE family protein PPE59: weak evidence
- ppe58, PPE family protein PPE58: weak evidence
- Rv1496, transport system kinase: weak evidence
- log, hypothetical protein: weak evidence
- ppk2, polyphosphate kinase: weak evidence
- Rv0205, transmembrane protein: weak evidence
- ppe51, PPE family protein PPE51: weak evidence
- ppe57, PPE family protein PPE57: weak evidence
- Rv0097, oxidoreductase: weak evidence
- sigD, ECF RNA polymerase sigma factor SigD: weak evidence
- lppY, lipoprotein LppY: weak evidence
- cmaA2, cyclopropane mycolic acid synthase: weak evidence
- Rv3492c, Mce associated protein: weak evidence
- cbs, cystathionine beta-synthase: weak evidence
- Rv0986, adhesion component ABC transporter ATP-binding protein: weak evidence
- Rv2098c, pseudo: weak evidence
- murA, UDP-N-acetylglucosamine 1-carboxyvinyltransferase: weak evidence
- Rv3594, hypothetical protein: weak evidence
- mtcA2, carbonic anhydrase: weak evidence
- tsf, elongation factor EF-Ts: weak evidence
- vapC47, ribonuclease VapC47: weak evidence

Regulator gene: hypothetical protein
